Organism: Homo sapiens

Complexes listed under this subunit:
[this subunit] x2 [PDB; PDB:4tlg]

Subunit: SEC14L4